# Barbiturate anesthetics
KEGG drug group DG02025

Class
Neuropsychiatric agent
DG02030  Anesthetics
DG02027  General anesthetics

Members
Methohexital
D04985  Methohexital (USP/INN)
D00712  Methohexital sodium (USP)  <US>
D01071  Hexobarbital (JAN/INN)
Thiopental
C07521  Thiopental
D00714  Thiopental sodium (JP18/USP/INN)  <JP>
Thiamylal
D06106  Thiamylal
D00713  Thiamylal sodium (JP18)  <JP>
